Organism: Clostridium beijerinckii (strain ATCC 51743 / NCIMB 8052) (Clostridium acetobutylicum)

Sub-pathway: D-glyceraldehyde 3-phosphate and acetaldehyde from 2-deoxy-alpha-D-ribose 1-phosphate
Step 1 of 2: Phosphopentomutase, gene deoB (Cbei_3127), UniProt A6LY33, EC 5.4.2.7
  2-deoxy-alpha-D-ribose 1-phosphate = 2-deoxy-D-ribose 5-phosphate [RHEA:27658]
  alpha-D-ribose 1-phosphate = D-ribose 5-phosphate [RHEA:18793]
  Cofactors: Mn(2+)
  Location: Cytoplasm
  Evidence for the pathway: by sequence model

Pathway: 2-deoxy-D-ribose 1-phosphate degradation (carbohydrate degradation) in Clostridium beijerinckii (strain ATCC 51743 / NCIMB 8052) (Clostridium acetobutylicum).
